Mycoplasma genitalium G37: enzymatic reactions outside pathways, EC 3.5

Source: MgenCyc

Reactions:
- L-Arginine [c] + water [c] <=> L-citrulline [c] + hydrogen ion [c] + ammonia [c] (EC 3.5.3.6; Adi)
   enzyme: arginine deiminase, encoded by arginine deaminasse (MG_123); located in m
